Curated chemical-gene interactions, Comparative Toxicogenomics Database
Organism: Rattus norvegicus

The compound results in increased expression of mRNA:
- Cyp1a2 (PMID 18421621)

The compound results in decreased expression of protein:
- Fcer1g (PMID 1834581)

Interactions in context:
- the compound inhibits the reaction [Ethanol results in increased activity of CASP3 protein] (PMID 21704112)
- the compound inhibits the reaction [Ethanol results in increased expression of CYBB protein] (PMID 21704112)
- the compound results in increased expression of and results in increased activity of CYP1A2 protein (PMID 18421621)
- the compound inhibits the reaction [Ethanol results in increased expression of NCF1 protein] (PMID 21704112)
- the compound inhibits the reaction [Cyclophosphamide results in increased activity of NOS2 protein] (PMID 9006340)

Compound: ginkgolide B (MeSH C045856)
